Reaction: 3 oxo 11Z octadecenyl CoA + CoA = acetyl-CoA + (9Z)-hexadecenoyl-CoA
Not balanced or not checked.

The same reaction in each source database:
- BiGG: Acetyl-CoA + Hexadecenoyl-CoA (n-C16:1CoA) = Coenzyme A + 3 oxo  11Z  octadecenyl CoA

Names: Acetyl CoA C acyltransferase cis hexadec 9 enoyl CoA

Source identifiers: BiGG KAT20
MetaNetX MNXR159055
